Regulog: FucR - Bifidobacteriaceae
Species: Bifidobacteriaceae
Database: RegPrecise 3
Biological process: Fucose utilization
Effector: Fucose
Regulator family: LacI
Regulator type: Transcription factor
Genomes: Bifidobacterium longum subsp. infantis ATCC 15697 (5 genes); Bifidobacterium breve DSM 20213 (2 genes)
Most common sites: AAAAATTTTCGTAATCGGGT, ACCCGATTACGAAAATTTTT, AAAAATTTTCGCAAATAGGC, GCCTATTTGCGAAAATTTTT

Regulated gene orthologs, most conserved first:
- fucD (L-fuconate dehydratase (EC 4.2.1.68)): 2 of 2 genomes (Blon_2309, BIFBRE_00138)
- fucR (Transcriptional regulator of L-fucose utilization, LacI family): 2 of 2 genomes (Blon_2310, BIFBRE_00139)
- fucO (Potentail L-fucose dehydrogenase): 1 of 2 genomes (Blon_2308)
- fucP (Potential L-fucose permease): 1 of 2 genomes (Blon_2307)
- fucL (Potential L-fucono-1,5-lactonase): 1 of 2 genomes (Blon_2306)
